A lipid-related gene of Danio rerio (LIPID MAPS Proteome Database).

GO component: anchored component of membrane (IEA); plasma membrane (IEA)

Together, these records describe sprn, shadow of prion protein (Danio rerio).